Reaction: Lysophosphatidylcholine (homo sapiens) + Fatty acid 11-cis-retinol = 11-cis-retinol + phosphatidylcholine(1+)
Not balanced or not checked.
Compounds:
- Lysophosphatidylcholine (homo sapiens) (MNXM1108001; biggM:lpchol_hs), C9H20NO7P*, charge 1, SMILES [*]C(=O)OC[C@@H](O)COP(=O)(O)OCC[N+](C)(C)C
- Fatty acid 11-cis-retinol (MNXM146564; biggM:11_cis_retfa)
- 11-cis-retinol (MNXM1363772; chebi:16302), C20H30O, charge 0, SMILES CC1=C(/C=C/C(C)=C/C=C\C(C)=C\CO)C(C)(C)CCC1
- phosphatidylcholine(1+) (MNXM726687; chebi:49183), C10H19NO8P*2, charge 1, SMILES [*]C(=O)OCC(COP(=O)(O)OCC[N+](C)(C)C)OC([*])=O

The same reaction in each source database:
- BiGG: Fatty acid 11-cis-retinol + Lysophosphatidylcholine (homo sapiens) = Phosphatidylcholine (homo sapiens) + 11-cis-Retinol

Names: Lecithin retinol acyltransferase (11-cis)

Source identifiers: BiGG LRAT1
MetaNetX MNXR101236
